HOXD9 (Homo sapiens): relations recorded in Comparative Toxicogenomics Database

HOXD9 is affected by (+)-catechin [PMID 24763279]; 17beta-estradiol [PMID 22574217]; FR900359 [PMID 37730182]; aflatoxin B1 [PMID 27153756]; atrazine [PMID 22378314]; benzo[a]pyrene [PMID 27901495]; lead(0) [PMID 19921347, 31636367]; triclosan [PMID 30510588]; tunicamycin [PMID 22378314]; vanadyl sulfate [PMID 16330358].